beta-Amyrin (cpd05523) in ModelSEED biochemistry

formula C30H50O, charge 0, mass 426.0; SMILES CC1(C)CC[C@]2(C)CC[C@]3(C)C(=CC[C@@H]4[C@@]5(C)CC[C@H](O)C(C)(C)[C@@H]5CC[C@]43C)[C@@H]2C1; InChIKey JFSHUTJDVKUMTJ-QHPUVITPSA-N

Synonyms: beta-Amyrenol; beta-amyrenol

KEGG C08616; MetaCyc CPD-6948

Formed in:
- Squalene 2,3-oxide => beta-Amyrin (rxn04330, EC 5.4.99.39)
Consumed in:
- O2 + beta-Amyrin => Soyasapogenol B (rxn04362)
- O2 + beta-Amyrin + AH2 <=> H2O + A + 24-Hydroxy-beta-amyrin (rxn16446, EC 1.14.99.43)
- NADPH + O2 + H+ + beta-Amyrin => H2O + NADP + 11alpha-Hydroxy-beta-amyrin (rxn16656, EC 1.14.13.134)
- 2 NADPH + 2 O2 + 2 H+ + beta-Amyrin => 3 H2O + 2 NADP + 11-Oxo-beta-amyrin (rxn16658, EC 1.14.13.134)
- O2 + beta-Amyrin + Donor-H2 <=> H2O + 24-Hydroxy-beta-amyrin + Acceptor (rxn24599, EC 1.14.99.43)
- NADPH + O2 + H+ + beta-Amyrin => H2O + NADP + Sophoradiol (rxn24600, EC 1.14.13.-)
- beta-Amyrin => Avenacin A-1 (rxn25939)
- 2 O2 + beta-Amyrin + 2 Reduced flavin <=> 3 H2O + 2 H+ + 2 Flavin + 11-Oxo-beta-amyrin (rxn40953, EC 1.14.14.152)
- 3 O2 + beta-Amyrin + 3 Reduced flavin <=> 4 H2O + 4 H+ + 3 Flavin + 11-deoxoglycyrrhetinate (rxn41090, EC 1.14.14.M32)
- 3 O2 + beta-Amyrin + 3 Reduced flavin <=> 4 H2O + 4 H+ + 3 Flavin + Caryophyllin (rxn41235, EC 1.14.14.126)
- O2 + beta-Amyrin + Reduced flavin <=> H2O + H+ + Flavin + 12,13beta-epoxy-beta-amyrin (rxn41273)
- O2 + beta-Amyrin + Reduced flavin <=> H2O + H+ + Flavin + Sophoradiol (rxn41710, EC 1.14.14.M31)
- O2 + beta-Amyrin + Reduced flavin <=> H2O + H+ + Flavin + 16beta-hydroxy-beta-amyrin (rxn41938, EC 1.14.14.63)
- O2 + beta-Amyrin + Reduced flavin <=> H2O + H+ + Flavin + 6beta-hydroxy-beta-amyrin (rxn42703, EC 1.14.14.64)
- O2 + beta-Amyrin + Reduced flavin <=> H2O + H+ + Flavin + 24-Hydroxy-beta-amyrin (rxn43600, EC 1.14.14.134)
- O2 + beta-Amyrin + Reduced flavin <=> H2O + H+ + Flavin + 3beta-erythrodiol (rxn44305)
- O2 + beta-Amyrin + Reduced flavin <=> H2O + H+ + Flavin + 11alpha-Hydroxy-beta-amyrin (rxn45450)
- O2 + beta-Amyrin + Reduced flavin <=> H2O + H+ + Flavin + 16alpha-hydroxy-beta-amyrin (rxn47294, EC 1.14.14.el)
- O2 + beta-Amyrin + Reduced flavin <=> H2O + H+ + Flavin + 30-hydroxy-beta-amyrin (rxn47561)